Dexamethasone (part 6 of 41)
Homo sapiens, Comparative Toxicogenomics Database, MeSH D003907

- [INS protein co-treated with Dexamethasone co-treated with 1-Methyl-3-isobutylxanthine co-treated with Indomethacin co-treated with bisphenol A] results in increased expression of C1R mRNA (PMID 28628672)
- [INS protein co-treated with Dexamethasone co-treated with 1-Methyl-3-isobutylxanthine co-treated with Indomethacin co-treated with bisphenol F] results in increased expression of C1R mRNA (PMID 28628672)
- [INS protein co-treated with Dexamethasone co-treated with 1-Methyl-3-isobutylxanthine co-treated with Indomethacin co-treated with bisphenol A] results in increased expression of C1S mRNA (PMID 28628672)
- [INS protein co-treated with Dexamethasone co-treated with 1-Methyl-3-isobutylxanthine co-treated with Indomethacin co-treated with bisphenol F] results in increased expression of C1S mRNA (PMID 28628672)
- [INS protein co-treated with Dexamethasone co-treated with 1-Methyl-3-isobutylxanthine co-treated with Indomethacin co-treated with bisphenol A] results in increased expression of C22ORF39 mRNA (PMID 28628672)
- [INS protein co-treated with Dexamethasone co-treated with 1-Methyl-3-isobutylxanthine co-treated with Indomethacin co-treated with bisphenol F] results in decreased expression of C2CD2 mRNA (PMID 28628672)
- [INS protein co-treated with Dexamethasone co-treated with 1-Methyl-3-isobutylxanthine co-treated with Indomethacin co-treated with bisphenol A] results in increased expression of C2ORF68 mRNA (PMID 28628672)
- [INS protein co-treated with Dexamethasone co-treated with 1-Methyl-3-isobutylxanthine co-treated with Indomethacin co-treated with bisphenol S] results in increased expression of C2ORF76 mRNA (PMID 28628672)
- [INS protein co-treated with Dexamethasone co-treated with 1-Methyl-3-isobutylxanthine co-treated with Indomethacin co-treated with bisphenol S] results in increased expression of C3ORF38 mRNA (PMID 28628672)
- Dexamethasone analog inhibits the reaction [[Cytochalasin B co-treated with C5 protein] results in increased secretion of EPO protein] (PMID 18776917)
- [INS protein co-treated with Dexamethasone co-treated with 1-Methyl-3-isobutylxanthine co-treated with Indomethacin co-treated with bisphenol A] results in increased expression of C5 mRNA (PMID 28628672)
- [INS protein co-treated with Dexamethasone co-treated with 1-Methyl-3-isobutylxanthine co-treated with Indomethacin co-treated with bisphenol F] results in increased expression of C5ORF15 mRNA (PMID 28628672)
- [INS protein co-treated with Dexamethasone co-treated with 1-Methyl-3-isobutylxanthine co-treated with Indomethacin co-treated with bisphenol A] results in decreased expression of C6 mRNA (PMID 28628672)
- [INS protein co-treated with Dexamethasone co-treated with 1-Methyl-3-isobutylxanthine co-treated with Indomethacin co-treated with bisphenol F] results in decreased expression of C6 mRNA (PMID 28628672)
- [INS protein co-treated with Dexamethasone co-treated with 1-Methyl-3-isobutylxanthine co-treated with Indomethacin] results in increased expression of C6 mRNA (PMID 28628672)
- [INS protein co-treated with Dexamethasone co-treated with 1-Methyl-3-isobutylxanthine co-treated with Indomethacin] results in decreased expression of C6ORF132 mRNA (PMID 28628672)
- [INS protein co-treated with Dexamethasone co-treated with 1-Methyl-3-isobutylxanthine co-treated with Indomethacin co-treated with bisphenol A] results in increased expression of C6ORF136 mRNA (PMID 28628672)
- [INS protein co-treated with Dexamethasone co-treated with 1-Methyl-3-isobutylxanthine co-treated with Indomethacin co-treated with bisphenol F] results in increased expression of C6ORF47 mRNA (PMID 28628672)
- [INS protein co-treated with Dexamethasone co-treated with 1-Methyl-3-isobutylxanthine co-treated with Indomethacin co-treated with bisphenol A] results in increased expression of C6ORF89 mRNA (PMID 28628672)
- [INS protein co-treated with Dexamethasone co-treated with 1-Methyl-3-isobutylxanthine co-treated with Indomethacin co-treated with bisphenol A] results in increased expression of C8ORF34 mRNA (PMID 28628672)
- [INS protein co-treated with Dexamethasone co-treated with 1-Methyl-3-isobutylxanthine co-treated with Indomethacin co-treated with bisphenol S] results in decreased expression of C8ORF44 mRNA (PMID 28628672)
- [INS protein co-treated with Dexamethasone co-treated with 1-Methyl-3-isobutylxanthine co-treated with Indomethacin co-treated with bisphenol S] results in decreased expression of C9ORF50 mRNA (PMID 28628672)
- [INS protein co-treated with Dexamethasone co-treated with 1-Methyl-3-isobutylxanthine co-treated with Indomethacin co-treated with bisphenol A] results in decreased expression of C9ORF85 mRNA (PMID 28628672)
- Dexamethasone inhibits the reaction [Genistein results in increased expression of CA12 mRNA] (PMID 25136773)
- Fulvestrant promotes the reaction [Dexamethasone inhibits the reaction [Genistein results in increased expression of CA12 mRNA]] (PMID 25136773)
- [INS protein co-treated with Dexamethasone co-treated with 1-Methyl-3-isobutylxanthine co-treated with Indomethacin co-treated with bisphenol A] results in decreased expression of CA12 mRNA (PMID 28628672)
- Mifepristone inhibits the reaction [Dexamethasone inhibits the reaction [Genistein results in increased expression of CA12 mRNA]] (PMID 25136773)
- NR3C1 mutant form inhibits the reaction [Dexamethasone inhibits the reaction [Genistein results in increased expression of CA12 mRNA]] (PMID 25136773)
- [INS protein co-treated with Dexamethasone co-treated with 1-Methyl-3-isobutylxanthine co-treated with Indomethacin co-treated with bisphenol A] results in decreased expression of CA2 mRNA (PMID 28628672)
- [INS protein co-treated with Dexamethasone co-treated with 1-Methyl-3-isobutylxanthine co-treated with Indomethacin co-treated with bisphenol F] results in decreased expression of CA2 mRNA (PMID 28628672)
- [INS protein co-treated with Dexamethasone co-treated with 1-Methyl-3-isobutylxanthine co-treated with Indomethacin co-treated with bisphenol S] results in decreased expression of CA2 mRNA (PMID 28628672)
- [INS protein co-treated with Dexamethasone co-treated with 1-Methyl-3-isobutylxanthine co-treated with Indomethacin co-treated with bisphenol A] results in decreased expression of CABLES1 mRNA (PMID 28628672)
- [INS protein co-treated with Dexamethasone co-treated with 1-Methyl-3-isobutylxanthine co-treated with Indomethacin co-treated with bisphenol F] results in decreased expression of CABP4 mRNA (PMID 28628672)
- [Dexamethasone co-treated with Genistein] results in increased expression of CACNA1I mRNA (PMID 25136773)
- [INS protein co-treated with Dexamethasone co-treated with 1-Methyl-3-isobutylxanthine co-treated with Indomethacin co-treated with bisphenol A] results in increased expression of CACNA2D4 mRNA (PMID 28628672)
- [INS protein co-treated with Dexamethasone co-treated with 1-Methyl-3-isobutylxanthine co-treated with Indomethacin co-treated with bisphenol F] results in decreased expression of CACNB3 mRNA (PMID 28628672)
- [INS protein co-treated with Dexamethasone co-treated with 1-Methyl-3-isobutylxanthine co-treated with Indomethacin co-treated with bisphenol F] results in decreased expression of CAD mRNA (PMID 28628672)
- [INS protein co-treated with Dexamethasone co-treated with 1-Methyl-3-isobutylxanthine co-treated with Indomethacin co-treated with bisphenol A] results in decreased expression of CALB2 mRNA (PMID 28628672)
- [INS protein co-treated with Dexamethasone co-treated with 1-Methyl-3-isobutylxanthine co-treated with Indomethacin co-treated with bisphenol F] results in decreased expression of CALB2 mRNA (PMID 28628672)
- CALCA protein results in decreased susceptibility to Dexamethasone (PMID 16222118)
- [INS protein co-treated with Dexamethasone co-treated with 1-Methyl-3-isobutylxanthine co-treated with Indomethacin co-treated with bisphenol A] results in increased expression of CALHM5 mRNA (PMID 28628672)
- [INS protein co-treated with Dexamethasone co-treated with 1-Methyl-3-isobutylxanthine co-treated with Indomethacin co-treated with bisphenol A] results in decreased expression of CALML4 mRNA (PMID 28628672)
- [INS protein co-treated with Dexamethasone co-treated with 1-Methyl-3-isobutylxanthine co-treated with Indomethacin co-treated with bisphenol F] results in decreased expression of CALML4 mRNA (PMID 28628672)
- [INS protein co-treated with Dexamethasone co-treated with 1-Methyl-3-isobutylxanthine co-treated with Indomethacin co-treated with bisphenol A] results in decreased expression of CAMK2D mRNA (PMID 28628672)
- [Dexamethasone co-treated with Genistein] results in increased expression of CAMP mRNA (PMID 25136773)
- [INS protein co-treated with Dexamethasone co-treated with 1-Methyl-3-isobutylxanthine co-treated with Indomethacin co-treated with bisphenol F] results in increased expression of CAMSAP1 mRNA (PMID 28628672)
- [INS protein co-treated with Dexamethasone co-treated with 1-Methyl-3-isobutylxanthine co-treated with Indomethacin co-treated with bisphenol F] results in increased expression of CAMSAP2 mRNA (PMID 28628672)
- [INS protein co-treated with Dexamethasone co-treated with 1-Methyl-3-isobutylxanthine co-treated with Indomethacin co-treated with bisphenol A] results in increased expression of CANT1 mRNA (PMID 28628672)
- [INS protein co-treated with Dexamethasone co-treated with 1-Methyl-3-isobutylxanthine co-treated with Indomethacin co-treated with bisphenol F] results in decreased expression of CAP1P1 mRNA (PMID 28628672)
- [INS protein co-treated with Dexamethasone co-treated with 1-Methyl-3-isobutylxanthine co-treated with Indomethacin co-treated with bisphenol F] affects the expression of CAPN1 mRNA (PMID 28628672)
- [INS protein co-treated with Dexamethasone co-treated with 1-Methyl-3-isobutylxanthine co-treated with Indomethacin co-treated with bisphenol A] results in decreased expression of CAPN2 mRNA (PMID 28628672)
- [INS protein co-treated with Dexamethasone co-treated with 1-Methyl-3-isobutylxanthine co-treated with Indomethacin co-treated with bisphenol S] results in decreased expression of CAPN3 mRNA (PMID 28628672)
- [INS protein co-treated with Dexamethasone co-treated with 1-Methyl-3-isobutylxanthine co-treated with Indomethacin co-treated with bisphenol F] results in increased expression of CAPNS1 mRNA (PMID 28628672)
- [INS protein co-treated with Dexamethasone co-treated with 1-Methyl-3-isobutylxanthine co-treated with Indomethacin co-treated with bisphenol F] results in increased expression of CAPNS2 mRNA (PMID 28628672)
- [INS protein co-treated with Dexamethasone co-treated with 1-Methyl-3-isobutylxanthine co-treated with Indomethacin co-treated with bisphenol A] results in decreased expression of CAPRIN2 mRNA (PMID 28628672)
- [INS protein co-treated with Dexamethasone co-treated with 1-Methyl-3-isobutylxanthine co-treated with Indomethacin co-treated with bisphenol F] results in decreased expression of CAPRIN2 mRNA (PMID 28628672)
- [INS protein co-treated with Dexamethasone co-treated with 1-Methyl-3-isobutylxanthine co-treated with Indomethacin co-treated with bisphenol A] results in increased expression of CAPS2 mRNA (PMID 28628672)
- [INS protein co-treated with Dexamethasone co-treated with 1-Methyl-3-isobutylxanthine co-treated with Indomethacin] results in decreased expression of CARD10 mRNA (PMID 28628672)
- [INS protein co-treated with Dexamethasone co-treated with 1-Methyl-3-isobutylxanthine co-treated with Indomethacin co-treated with bisphenol A] results in increased expression of CARD6 mRNA (PMID 28628672)
- [INS protein co-treated with Dexamethasone co-treated with 1-Methyl-3-isobutylxanthine co-treated with Indomethacin co-treated with bisphenol S] results in decreased expression of CARD6 mRNA (PMID 28628672)
- [INS protein co-treated with Dexamethasone co-treated with 1-Methyl-3-isobutylxanthine co-treated with Indomethacin co-treated with bisphenol A] results in decreased expression of CARS1 mRNA (PMID 28628672)
- [INS protein co-treated with Dexamethasone co-treated with 1-Methyl-3-isobutylxanthine co-treated with Indomethacin co-treated with bisphenol F] results in decreased expression of CARS1 mRNA (PMID 28628672)
- [INS protein co-treated with Dexamethasone co-treated with 1-Methyl-3-isobutylxanthine co-treated with Indomethacin co-treated with bisphenol A] results in decreased expression of CARS2 mRNA (PMID 28628672)
- [INS protein co-treated with Dexamethasone co-treated with 1-Methyl-3-isobutylxanthine co-treated with Indomethacin co-treated with bisphenol S] results in increased expression of CASC15 mRNA (PMID 28628672)
- Dexamethasone inhibits the reaction [TNF protein results in increased expression of CASP1 mRNA] (PMID 11397893)
- [afuresertib co-treated with pomalidomide co-treated with Dexamethasone] results in increased cleavage of CASP3 protein (PMID 29928335)
- [Dexamethasone co-treated with Bortezomib] results in increased activity of CASP3 protein (PMID 23063726)
- Dexamethasone inhibits the reaction [TNFSF10 protein results in increased activity of CASP3 protein] (PMID 17070682)
- Dexamethasone promotes the reaction [2-(1H-indazol-4-yl)-6-(4-methanesulfonylpiperazin-1-ylmethyl)-4-morpholin-4-ylthieno(3,2-d)pyrimidine results in increased cleavage of CASP3 protein] (PMID 23318440)
- Dexamethasone promotes the reaction [Gold results in increased activity of CASP3 protein] (PMID 19760634)
- Dexamethasone promotes the reaction [Nanotubes, Carbon results in increased activity of CASP3 protein] (PMID 19760634)
- Dexamethasone promotes the reaction [Silver results in increased activity of CASP3 protein] (PMID 19760634)
- Dexamethasone results in increased cleavage of and results in increased activity of CASP3 protein (PMID 25447644)
- FAS protein inhibits the reaction [Dexamethasone results in increased activity of CASP3 protein] (PMID 16164824)
- [GCS-100 co-treated with Dexamethasone] results in increased activity of CASP3 protein (PMID 16166312)
- Ginkgo biloba extract inhibits the reaction [Dexamethasone results in increased expression of CASP3 protein] (PMID 19064852)
- [INS protein co-treated with Dexamethasone co-treated with 1-Methyl-3-isobutylxanthine co-treated with Indomethacin co-treated with bisphenol A] results in increased expression of CASP3 mRNA (PMID 28628672)
- isocoumarin NM-3 promotes the reaction [Dexamethasone results in increased activity of CASP3 protein] (PMID 15574755)
- Mifepristone inhibits the reaction [Dexamethasone inhibits the reaction [TNFSF10 protein results in increased activity of CASP3 protein]] (PMID 17070682)
- [PDCD5 protein co-treated with Dexamethasone] results in increased expression of CASP3 (PMID 20693715)
- [INS protein co-treated with Dexamethasone co-treated with 1-Methyl-3-isobutylxanthine co-treated with Indomethacin co-treated with bisphenol A] results in increased expression of CASP6 mRNA (PMID 28628672)
- [INS protein co-treated with Dexamethasone co-treated with 1-Methyl-3-isobutylxanthine co-treated with Indomethacin co-treated with bisphenol F] results in increased expression of CASP7 mRNA (PMID 28628672)
- [afuresertib co-treated with pomalidomide co-treated with Dexamethasone] results in increased cleavage of CASP8 protein (PMID 29928335)
- CASP8 protein results in increased susceptibility to Dexamethasone (PMID 22010212)
- Dexamethasone inhibits the reaction [TNFSF10 protein results in increased activity of CASP8 protein] (PMID 17070682)
- [Methotrexate results in increased expression of CASP8 protein] which results in increased susceptibility to Dexamethasone (PMID 22010212)
- Mifepristone inhibits the reaction [Dexamethasone inhibits the reaction [TNFSF10 protein results in increased activity of CASP8 protein]] (PMID 17070682)
- isocoumarin NM-3 promotes the reaction [Dexamethasone results in increased activity of CASP9 protein] (PMID 15574755)
- [INS protein co-treated with Dexamethasone co-treated with 1-Methyl-3-isobutylxanthine co-treated with Indomethacin co-treated with bisphenol S] results in decreased expression of CAT mRNA (PMID 28628672)
- [Dexamethasone results in increased expression of CAV1 protein] which results in decreased susceptibility to VEGFA protein (PMID 23426970)
- [INS protein co-treated with Dexamethasone co-treated with 1-Methyl-3-isobutylxanthine co-treated with Indomethacin co-treated with bisphenol F] results in decreased expression of CAV2 mRNA (PMID 28628672)
- [INS protein co-treated with Dexamethasone co-treated with 1-Methyl-3-isobutylxanthine co-treated with Indomethacin co-treated with bisphenol A] results in decreased expression of CAVIN2 mRNA (PMID 28628672)
- [INS protein co-treated with Dexamethasone co-treated with 1-Methyl-3-isobutylxanthine co-treated with Indomethacin co-treated with bisphenol A] results in increased expression of CBARP mRNA (PMID 28628672)
- [INS protein co-treated with Dexamethasone co-treated with 1-Methyl-3-isobutylxanthine co-treated with Indomethacin co-treated with bisphenol F] results in decreased expression of CBX1 mRNA (PMID 28628672)
- [INS protein co-treated with Dexamethasone co-treated with 1-Methyl-3-isobutylxanthine co-treated with Indomethacin co-treated with bisphenol S] results in decreased expression of CBX1 mRNA (PMID 28628672)
- [INS protein co-treated with Dexamethasone co-treated with 1-Methyl-3-isobutylxanthine co-treated with Indomethacin co-treated with bisphenol A] results in increased expression of CBX7 mRNA (PMID 28628672)
- [INS protein co-treated with Dexamethasone co-treated with 1-Methyl-3-isobutylxanthine co-treated with Indomethacin co-treated with bisphenol F] results in increased expression of CBX8 mRNA (PMID 28628672)
- [INS protein co-treated with Dexamethasone co-treated with 1-Methyl-3-isobutylxanthine co-treated with Indomethacin co-treated with bisphenol F] results in increased expression of CC2D1A mRNA (PMID 28628672)
- [INS protein co-treated with Dexamethasone co-treated with 1-Methyl-3-isobutylxanthine co-treated with Indomethacin co-treated with bisphenol A] results in increased expression of CCDC107 mRNA (PMID 28628672)
- [INS protein co-treated with Dexamethasone co-treated with 1-Methyl-3-isobutylxanthine co-treated with Indomethacin co-treated with bisphenol S] results in increased expression of CCDC107 mRNA (PMID 28628672)
- [INS protein co-treated with Dexamethasone co-treated with 1-Methyl-3-isobutylxanthine co-treated with Indomethacin co-treated with bisphenol A] results in increased expression of CCDC117 mRNA (PMID 28628672)
- [INS protein co-treated with Dexamethasone co-treated with 1-Methyl-3-isobutylxanthine co-treated with Indomethacin co-treated with bisphenol F] results in increased expression of CCDC120 mRNA (PMID 28628672)
- [INS protein co-treated with Dexamethasone co-treated with 1-Methyl-3-isobutylxanthine co-treated with Indomethacin co-treated with bisphenol A] results in increased expression of CCDC121 mRNA (PMID 28628672)
- [INS protein co-treated with Dexamethasone co-treated with 1-Methyl-3-isobutylxanthine co-treated with Indomethacin co-treated with bisphenol A] results in increased expression of CCDC127 mRNA (PMID 28628672)
- [INS protein co-treated with Dexamethasone co-treated with 1-Methyl-3-isobutylxanthine co-treated with Indomethacin co-treated with bisphenol F] results in increased expression of CCDC127 mRNA (PMID 28628672)
- [INS protein co-treated with Dexamethasone co-treated with 1-Methyl-3-isobutylxanthine co-treated with Indomethacin co-treated with bisphenol S] results in decreased expression of CCDC136 mRNA (PMID 28628672)
- [INS protein co-treated with Dexamethasone co-treated with 1-Methyl-3-isobutylxanthine co-treated with Indomethacin co-treated with bisphenol S] results in decreased expression of CCDC137 mRNA (PMID 28628672)
- [INS protein co-treated with Dexamethasone co-treated with 1-Methyl-3-isobutylxanthine co-treated with Indomethacin co-treated with bisphenol A] results in decreased expression of CCDC144BP mRNA (PMID 28628672)
- [INS protein co-treated with Dexamethasone co-treated with 1-Methyl-3-isobutylxanthine co-treated with Indomethacin co-treated with bisphenol S] results in decreased expression of CCDC146 mRNA (PMID 28628672)
- [INS protein co-treated with Dexamethasone co-treated with 1-Methyl-3-isobutylxanthine co-treated with Indomethacin co-treated with bisphenol F] results in increased expression of CCDC167 mRNA (PMID 28628672)
- [INS protein co-treated with Dexamethasone co-treated with 1-Methyl-3-isobutylxanthine co-treated with Indomethacin co-treated with bisphenol A] results in increased expression of CCDC177 mRNA (PMID 28628672)
- [INS protein co-treated with Dexamethasone co-treated with 1-Methyl-3-isobutylxanthine co-treated with Indomethacin co-treated with bisphenol F] results in increased expression of CCDC177 mRNA (PMID 28628672)
- [INS protein co-treated with Dexamethasone co-treated with 1-Methyl-3-isobutylxanthine co-treated with Indomethacin co-treated with bisphenol S] results in increased expression of CCDC177 mRNA (PMID 28628672)
- [INS protein co-treated with Dexamethasone co-treated with 1-Methyl-3-isobutylxanthine co-treated with Indomethacin] results in increased expression of CCDC192 mRNA (PMID 28628672)
- [INS protein co-treated with Dexamethasone co-treated with 1-Methyl-3-isobutylxanthine co-treated with Indomethacin co-treated with bisphenol A] results in increased expression of CCDC28B mRNA (PMID 28628672)
- [INS protein co-treated with Dexamethasone co-treated with 1-Methyl-3-isobutylxanthine co-treated with Indomethacin co-treated with bisphenol F] results in decreased expression of CCDC47 mRNA (PMID 28628672)
- [INS protein co-treated with Dexamethasone co-treated with 1-Methyl-3-isobutylxanthine co-treated with Indomethacin co-treated with bisphenol S] results in decreased expression of CCDC47 mRNA (PMID 28628672)
- [INS protein co-treated with Dexamethasone co-treated with 1-Methyl-3-isobutylxanthine co-treated with Indomethacin co-treated with bisphenol F] results in increased expression of CCDC59 mRNA (PMID 28628672)
- [INS protein co-treated with Dexamethasone co-treated with 1-Methyl-3-isobutylxanthine co-treated with Indomethacin co-treated with bisphenol S] results in decreased expression of CCDC61 mRNA (PMID 28628672)
- [INS protein co-treated with Dexamethasone co-treated with 1-Methyl-3-isobutylxanthine co-treated with Indomethacin co-treated with bisphenol A] results in increased expression of CCDC69 mRNA (PMID 28628672)
- [INS protein co-treated with Dexamethasone co-treated with 1-Methyl-3-isobutylxanthine co-treated with Indomethacin] results in increased expression of CCDC69 mRNA (PMID 28628672)
- [INS protein co-treated with Dexamethasone co-treated with 1-Methyl-3-isobutylxanthine co-treated with Indomethacin co-treated with bisphenol S] results in increased expression of CCDC71L mRNA (PMID 28628672)
- [INS protein co-treated with Dexamethasone co-treated with 1-Methyl-3-isobutylxanthine co-treated with Indomethacin co-treated with bisphenol A] results in increased expression of CCDC77 mRNA (PMID 28628672)
- [INS protein co-treated with Dexamethasone co-treated with 1-Methyl-3-isobutylxanthine co-treated with Indomethacin co-treated with bisphenol A] results in increased expression of CCDC85A mRNA (PMID 28628672)
- [INS protein co-treated with Dexamethasone co-treated with 1-Methyl-3-isobutylxanthine co-treated with Indomethacin co-treated with bisphenol F] results in increased expression of CCDC85A mRNA (PMID 28628672)
- [INS protein co-treated with Dexamethasone co-treated with 1-Methyl-3-isobutylxanthine co-treated with Indomethacin co-treated with bisphenol S] results in decreased expression of CCDC88C mRNA (PMID 28628672)
- Dexamethasone inhibits the reaction [Lipopolysaccharides results in increased expression of CCL11 protein] (PMID 27568862)
- [INS protein co-treated with Dexamethasone co-treated with 1-Methyl-3-isobutylxanthine co-treated with Indomethacin co-treated with bisphenol S] results in decreased expression of CCL13 mRNA (PMID 28628672)
- 15-deoxy-delta(12,14)-prostaglandin J2 inhibits the reaction [[Dexamethasone binds to NR3C1 protein] which results in decreased expression of CCL2 protein] (PMID 15187150)
- [Dexamethasone binds to NR3C1 protein] which results in decreased expression of CCL2 protein (PMID 15187150)
- [Dexamethasone co-treated with 8-Bromo Cyclic Adenosine Monophosphate co-treated with 1-Methyl-3-isobutylxanthine] results in decreased expression of CCL2 mRNA (PMID 16997883)
- Dexamethasone inhibits the reaction [lipopolysaccharide, E coli O55-B5 results in increased secretion of CCL2 protein] (PMID 36416909)
- Dexamethasone inhibits the reaction [Lipopolysaccharides results in increased expression of CCL2 protein] (PMID 27568862)
- Dexamethasone inhibits the reaction [Mitomycin results in increased expression of CCL2 mRNA] (PMID 20002897)
- Dexamethasone inhibits the reaction [Mitomycin results in increased secretion of CCL2 protein] (PMID 20002897)
- Dexamethasone inhibits the reaction [TNF protein results in increased expression of CCL2 mRNA] (PMID 19255438)
- [INS protein co-treated with Dexamethasone co-treated with 1-Methyl-3-isobutylxanthine co-treated with Indomethacin co-treated with bisphenol S] results in decreased expression of CCL2 mRNA (PMID 28628672)
- Dexamethasone inhibits the reaction [IL4 protein results in increased expression of CCL26 protein] (PMID 16045735)
- Dexamethasone inhibits the reaction [lipopolysaccharide, E coli O55-B5 results in increased secretion of CCL3 protein] (PMID 36416909)
- Dexamethasone inhibits the reaction [Lipopolysaccharides results in increased expression of CCL3 protein] (PMID 27568862)
- Dexamethasone inhibits the reaction [Lipopolysaccharides results in increased expression of CCL4 protein] (PMID 27568862)
- Dexamethasone inhibits the reaction [Lipopolysaccharides results in increased expression of CCL5 protein] (PMID 27568862)
- [INS protein co-treated with Dexamethasone co-treated with 1-Methyl-3-isobutylxanthine co-treated with Indomethacin co-treated with bisphenol A] results in decreased expression of CCN3 mRNA (PMID 28628672)
- [INS protein co-treated with Dexamethasone co-treated with 1-Methyl-3-isobutylxanthine co-treated with Indomethacin] results in decreased expression of CCN3 mRNA (PMID 28628672)
- [INS protein co-treated with Dexamethasone co-treated with 1-Methyl-3-isobutylxanthine co-treated with Indomethacin co-treated with bisphenol A] results in decreased expression of CCNA2 mRNA (PMID 28628672)
- [INS protein co-treated with Dexamethasone co-treated with 1-Methyl-3-isobutylxanthine co-treated with Indomethacin co-treated with bisphenol A] results in decreased expression of CCNB2 mRNA (PMID 28628672)
- [INS protein co-treated with Dexamethasone co-treated with 1-Methyl-3-isobutylxanthine co-treated with Indomethacin co-treated with bisphenol F] results in decreased expression of CCNC mRNA (PMID 28628672)
- bafilomycin A1 inhibits the reaction [Dexamethasone results in decreased expression of CCND1 protein] (PMID 33359579)
- Dexamethasone inhibits the reaction [EGF protein results in increased expression of CCND1 protein] (PMID 17077316)
- Dexamethasone inhibits the reaction [TNF protein results in increased expression of CCND1 protein] (PMID 15489888)
- Mifepristone inhibits the reaction [Dexamethasone results in decreased expression of CCND1 protein] (PMID 18097517)
- [INS protein co-treated with Dexamethasone co-treated with 1-Methyl-3-isobutylxanthine co-treated with Indomethacin co-treated with bisphenol A] results in increased expression of CCND2 mRNA (PMID 28628672)
- [INS protein co-treated with Dexamethasone co-treated with 1-Methyl-3-isobutylxanthine co-treated with Indomethacin co-treated with bisphenol A] results in decreased expression of CCNI mRNA (PMID 28628672)
- [INS protein co-treated with Dexamethasone co-treated with 1-Methyl-3-isobutylxanthine co-treated with Indomethacin co-treated with bisphenol F] results in decreased expression of CCNI mRNA (PMID 28628672)
- [INS protein co-treated with Dexamethasone co-treated with 1-Methyl-3-isobutylxanthine co-treated with Indomethacin co-treated with bisphenol S] results in decreased expression of CCNI mRNA (PMID 28628672)
- [INS protein co-treated with Dexamethasone co-treated with 1-Methyl-3-isobutylxanthine co-treated with Indomethacin co-treated with bisphenol S] results in increased expression of CCNJ mRNA (PMID 28628672)
- [INS protein co-treated with Dexamethasone co-treated with 1-Methyl-3-isobutylxanthine co-treated with Indomethacin co-treated with bisphenol F] results in decreased expression of CCNL2 mRNA (PMID 28628672)
- [INS protein co-treated with Dexamethasone co-treated with 1-Methyl-3-isobutylxanthine co-treated with Indomethacin co-treated with bisphenol S] results in decreased expression of CCNL2 mRNA (PMID 28628672)
- Dexamethasone inhibits the reaction [Particulate Matter results in increased expression of CCR7 protein] (PMID 28463086)
- [INS protein co-treated with Dexamethasone co-treated with 1-Methyl-3-isobutylxanthine co-treated with Indomethacin co-treated with bisphenol A] results in increased expression of CCR7 mRNA (PMID 28628672)
- [INS protein co-treated with Dexamethasone co-treated with 1-Methyl-3-isobutylxanthine co-treated with Indomethacin co-treated with bisphenol F] results in decreased expression of CCT4 mRNA (PMID 28628672)
- [INS protein co-treated with Dexamethasone co-treated with 1-Methyl-3-isobutylxanthine co-treated with Indomethacin co-treated with bisphenol A] results in decreased expression of CD163 mRNA (PMID 28628672)
- [INS protein co-treated with Dexamethasone co-treated with 1-Methyl-3-isobutylxanthine co-treated with Indomethacin co-treated with bisphenol F] results in decreased expression of CD163 mRNA (PMID 28628672)
